Equation: 7-deoxycylindrospermopsin + 2-oxoglutarate + O2 = cylindrospermopsin + succinate + CO2
Left side:
- 7-deoxycylindrospermopsin [deoxycylindrospermopsin zwitterion]: CHEBI:143706; formula C15H21N5O6S, charge 0; SMILES C[C@H]1[C@@H](OS(=O)(=O)[O-])C[C@@H]2C[C@H](Cc3cc(=O)[nH]c(=O)[nH]3)NC3=[N+]2[C@@H]1CN3
- 2-oxoglutarate [2-oxoglutarate(2−)]: CHEBI:16810; formula C5H4O5, charge -2; SMILES O=C([O-])CCC(=O)C(=O)[O-]
- O2 [dioxygen]: CHEBI:15379; formula O2, charge 0; SMILES O=O
Right side:
- cylindrospermopsin [cylindrospermopsin zwitterion]: CHEBI:88044; formula C15H21N5O7S, charge 0; SMILES C[C@H]1[C@@H](OS(=O)(=O)[O-])C[C@@H]2C[C@H]([C@@H](O)c3cc(=O)[nH]c(=O)[nH]3)NC3=[NH+]C[C@H]1N32
- succinate [succinate(2−)]: CHEBI:30031; formula C4H4O4, charge -2; SMILES O=C([O-])CCC(=O)[O-]
- CO2 [carbon dioxide]: CHEBI:16526; formula CO2, charge 0; SMILES O=C=O
Reaction SMILES (left to right): [H][C@]1(CC2=CC(=O)NC(=O)N2)C[C@@]2([H])C[C@H](OS(=O)(=O)[O-])[C@H](C)[C@@]3([H])CNC(=[N+]23)N1.O=C([O-])CCC(=O)C(=O)[O-].O=O>>[H][C@@]12C[C@H](OS(=O)(=O)[O-])[C@H](C)[C@@]3([H])C[NH+]=C(N[C@@]([H])([C@@H](O)C4=CC(=O)NC(=O)N4)C1)N23.O=C([O-])CCC(=O)[O-].O=C=O
Status: approved, chemically balanced.

Literature: PMID:29653078

Enzyme classification: EC 1.14.11.70, 7-deoxycylindrospermopsin hydroxylase
Cross-references: MetaCyc RXN-20448; KEGG R12509
Comment: Published in: Mazmouz, R., Chapuis-Hugon, F., Pichon V., Mejean, A., and Ploux, O. "The last step of the biosynthesis of the cyanotoxins cylindrospermopsin and 7-epi-cylindrospermopsin is catalysed by CyrI, a 2-oxoglutarate-dependent iron oxygenase." Chem. Biochem. 12 (2011) 858–862. onlinelibrary.wiley.com/doi/full/10.1002/cbic.201000726
Rhea entry RHEA:18757.
